Organism: Homo sapiens
Assembly: Hetero-50 mer

Components:
1. precursor messenger RNA (CHEBI:139356), 2 copies
2. CASC3 (Protein CASC3, UniProt O15234), 1 copy
3. PLRG1 (Pleiotropic regulator 1, UniProt O43660), 1 copy
4. AQR (RNA helicase aquarius, UniProt O60306), 1 copy
5. CDC40 (Pre-mRNA-processing factor 17, UniProt O60508), 1 copy
6. BCAS2 (Pre-mRNA-splicing factor SPF27, UniProt O75934), 1 copy
7. SYF2 (Pre-mRNA-splicing factor SYF2, UniProt O95926), 1 copy
8. SNRPB2 (U2 small nuclear ribonucleoprotein B'', UniProt P08579), 1 copy
9. SNRPA1 (U2 small nuclear ribonucleoprotein A', UniProt P09661), 1 copy
10. SNRPB (Small nuclear ribonucleoprotein-associated proteins B and B', UniProt P14678), 2 copies
11. EIF4A3 (Eukaryotic initiation factor 4A-III, UniProt P38919), 1 copy
12. BUD31 (Protein BUD31 homolog, UniProt P41223), 1 copy
13. MAGOH (Protein mago nashi homolog, UniProt P61326), 1 copy
14. SNRPE (Small nuclear ribonucleoprotein E, UniProt P62304), 2 copies
15. SNRPF (Small nuclear ribonucleoprotein F, UniProt P62306), 2 copies
16. SNRPG (Small nuclear ribonucleoprotein G, UniProt P62308), 2 copies
17. SNRPD1 (Small nuclear ribonucleoprotein Sm D1, UniProt P62314), 2 copies
18. SNRPD2 (Small nuclear ribonucleoprotein Sm D2, UniProt P62316), 2 copies
19. SNRPD3 (Small nuclear ribonucleoprotein Sm D3, UniProt P62318), 2 copies
20. SNW1 (SNW domain-containing protein 1, UniProt Q13573), 1 copy
21. DHX8 (ATP-dependent RNA helicase DHX8, UniProt Q14562), 1 copy
22. EFTUD2 (116 kDa U5 small nuclear ribonucleoprotein component, UniProt Q15029), 1 copy
23. PRPF8 (Pre-mRNA-processing-splicing factor 8, UniProt Q6P2Q9), 1 copy
24. SNRNP40 (U5 small nuclear ribonucleoprotein 40 kDa protein, UniProt Q96DI7), 1 copy
25. CDC5L (Cell division cycle 5-like protein, UniProt Q99459), 1 copy
26. CRNKL1 (Crooked neck-like protein 1, UniProt Q9BZJ0), 1 copy
27. PSME3IP1 (PSME3-interacting protein, UniProt Q9GZU8), 1 copy
28. CWC22 (Pre-mRNA-splicing factor CWC22 homolog, UniProt Q9HCG8), 1 copy
29. XAB2 (Pre-mRNA-splicing factor SYF1, UniProt Q9HCS7), 1 copy
30. RBM22 (Pre-mRNA-splicing factor RBM22, UniProt Q9NW64), 1 copy
31. CWC15 (Spliceosome-associated protein CWC15 homolog, UniProt Q9P013), 1 copy
32. PRPF19 (Pre-mRNA-processing factor 19, UniProt Q9UMS4), 4 copies
33. PPIE (Peptidyl-prolyl cis-trans isomerase E, UniProt Q9UNP9), 1 copy
34. SRRM2 (Serine/arginine repetitive matrix protein 2, UniProt Q9UQ35), 1 copy
35. PPIL1 (Peptidyl-prolyl cis-trans isomerase-like 1, UniProt Q9Y3C6), 1 copy
36. RBM8A (RNA-binding protein 8A, UniProt Q9Y5S9), 1 copy
37. RNA URS00006767A8_9606, 1 copy
38. RNA URS00006A1489_9606, 1 copy
39. RNA URS000075BAAE_9606, 1 copy

EC: 2.3.2.27, 5.2.1.8, 3.6.4.13
Rhea reactions: RHEA:16237, RHEA:13065
PDB structures: 7W59
Evidence: physical interaction evidence used in manual assertion (ECO:0000353); emdb:EMD-32317
References: PMID 29361316, PMID 29360106, PMID 39068178, PMID 30315277, PMID 36526860, PMID 31476650, PMID 38658629, PMID 35705093

Complex: Major Spliceosomal Pre-C*-I complex
Complex Portal accession: CPX-26465
Also called: Pre-catalytic C*-I spliceosome complex

The spliceosome executes pre-mRNA splicing through a highly dynamic series of compositional and conformational transitions encompassing assembly, activation, catalysis and disassembly of a highly dynamic structure, involving the binding and release of the small nuclear RNAs (snRNA) and protein factors which remove intronic sequence from pre-mRNA. Spliceosome stages are characterized as E, A, B and remodelling of the pre-catalytic spliceosome B complex into the activated spliceosome B-act and subsequently, the catalytically activated spliceosome C* complex to carry out two RNA-catalysed transesterification reactions that lead to intron removal and splicing together of the flanking 5' and 3'-exons. The B-act to C transitions involve extensive re-shuffling of spliceosome components; the B-act to C transition, propelled by the ATPase helicases is less dramatic compared to the B to B-act transition but involves a flux of considerably more proteins than the C to C* and P (post-catalytic spliceosome) to ILS (intron lariat spliceosome) transitions, which is driven by the ATPase/helicases DHX38 and DHX8, respectively.

Properties: DHX16 (O60231) remodels the B-act-IV complex (CPX-26454) into the post-B-act (CPX-26458) complex where branching occurs to produce the C complex (CPX-26463). Transition from the C to Pre-C*-I complex (this complex) is triggered by the helicase DHX38 (Q92620), leading to the dissociation with the step I splicing factors, and recruitment of the step II splicing factor PSME3IP1 and the helicase DHX8.

Gene Ontology: mRNA splicing, via spliceosome (GO:0000398); U2-type catalytic step 1 spliceosome (GO:0071006); spliceosomal complex (GO:0005681)